Nitric Oxide Signaling Pathway (SMP0063777, PW064769)

Organism: Homo sapiens
Category: Protein Pathway / Neurological Signaling; Cellular Response

Summary
Nitric oxide (NO) is a neurotransmitter that synthesized from L-arginine with faciltation of nitric oxide synthase (NOS). Nitric oxide is essential and required in central nervous system (CNS) and peripheral nervous system (PNS). Nitric oxide has several important functions such as immune responses, blood flow regulation and modulation of neurotransmission. Nitric oxide also participates in controlling sleep, adjusting body temperature, neurosecretion as well as synaptic modulation and plasticity in CNS. While in PNS, nitric oxide participates in visceral smooth muscle relaxation as well as vasodilation mediation.

Steps
1. Transport: Calcium [Extracellular Space] => Calcium [Cytoplasm]; transporter: Glutamate receptor ionotropic (GRIN3A, GRIN2A, GRIN1)
2. Nitroglycerin => Glyceryl 1,2-dinitrate + Nitrite; enzyme: Aldehyde dehydrogenase, mitochondrial (ALDH2); EC 1.2.1.3; in Endoplasmic Reticulum
3. Nitrite => Nitric oxide; enzyme: Xanthine dehydrogenase/oxidase (XDH)

Regulation
Citrulline activates (+) Nitric-oxide synthase, brain (NOS1)
Nitric-oxide synthase, brain (NOS1) activates (+) L-Arginine
Nitric-oxide synthase, brain (NOS1) activates (+) Nitric oxide
Inositol 1,4,5-trisphosphate activates (+) Inositol 1,4,5-trisphosphate receptor type 1 (ITPR1)
Nitric-oxide synthase, brain (NOS1) activates (+) Serine/threonine-protein phosphatase 2B catalytic subunit alpha isoform (PPP3CA)
Disks large homolog 4 (DLG4) activates (+) Nitric-oxide synthase, brain (NOS1)
PKA-PKC (PRKACB, PRKCA) activates (+) Nitric-oxide synthase, brain (NOS1)
Calmodulin activates (+) Nitric-oxide synthase, brain (NOS1)
Serine/threonine-protein phosphatase 2B catalytic subunit alpha isoform (PPP3CA) activates (+) Nitric-oxide synthase, brain (NOS1)

Proteins
Inositol 1,4,5-trisphosphate receptor type 1 (ITPR1, Q14643); Glutamate [NMDA] receptor subunit 3A (GRIN3A, Q8TCU5); Protein kinase C alpha type (PRKCA, P17252); Serine/threonine-protein phosphatase 2B catalytic subunit alpha isoform (PPP3CA, Q08209); Disks large homolog 4 (DLG4, P78352); Aldehyde dehydrogenase, mitochondrial (ALDH2, P05091); cAMP-dependent protein kinase catalytic subunit beta (PRKACB, P22694); Xanthine dehydrogenase/oxidase (XDH, P47989); Glutamate [NMDA] receptor subunit zeta-1 (GRIN1, Q05586); Calmodulin-1 (CALM1, P0DP23); Glutamate [NMDA] receptor subunit epsilon-1 (GRIN2A, Q12879); Nitric oxide synthase, brain (NOS1, P29475)

Metabolites
Calcium; Citrulline; Glyceryl 1,2-dinitrate; Inositol 1,4,5-trisphosphate; L-Arginine; Nitric oxide; Nitrite; Nitroglycerin

References
PMID 26597676, PMID 1381738, PMID 19273051, PMID 10713088, PMID 25864721, PMID 8406025, PMID 7679115, PMID 21499247, PMID 23933819, PMID 24504326, PMID 11735224, PMID 11880201, PMID 11853319, PMID 9286702, PMID 10582582